triciribine
Homo sapiens, Comparative Toxicogenomics Database, MeSH C023764

Triciribine results in increased expression of mRNA:
- CASP3, H2AX, PARP1 (PMID 29117515)

Triciribine results in decreased phosphorylation of protein:
- AKT1, AKT2 (PMID 20857426)

Triciribine results in decreased activity of protein:
- FSHB (PMID 23254195)

Interactions in context:
- triciribine inhibits the reaction [Ursodeoxycholic Acid inhibits the reaction [Nitroprusside affects the localization of BAX protein]] (PMID 22178905)
- triciribine promotes the reaction [[epothilone A co-treated with Metformin] results in increased expression of CASP3 mRNA] (PMID 29117515)
- triciribine inhibits the reaction [HRAS protein results in increased activity of MMP2 protein] (PMID 23877152)
- triciribine inhibits the reaction [INS protein results in decreased susceptibility to sodium arsenite] (PMID 25982963)
- triciribine inhibits the reaction [epothilone A results in increased expression of PARP1 mRNA] (PMID 29117515)
- triciribine promotes the reaction [[epothilone A co-treated with Metformin] results in increased expression of PARP1 mRNA] (PMID 29117515)

Effects on cell and tissue processes:
- triciribine inhibits the reaction [[epothilone A co-treated with Metformin] results in increased activation of protein kinase B activity], in Ovary, Cell Line, Tumor (PMID 29117515)
- triciribine inhibits the reaction [[epothilone A co-treated with Metformin] results in increased activation of protein kinase B activity], in Hep G2 Cells (PMID 29117515)
- triciribine inhibits the reaction [epothilone A results in increased activation of protein kinase B activity], in Hep G2 Cells (PMID 29117515)
- triciribine inhibits the reaction [epothilone A results in increased activation of protein kinase B activity], in Ovary, Cell Line, Tumor (PMID 29117515)
- triciribine inhibits the reaction [Metformin results in increased activation of protein kinase B activity], in Ovary, Cell Line, Tumor (PMID 29117515)
- triciribine results in decreased activation of protein kinase B activity, in Hep G2 Cells (PMID 29117515)
- triciribine results in decreased activation of protein kinase B activity, in Ovary, Cell Line, Tumor (PMID 29117515)
- Chloroquine promotes the reaction [triciribine results in increased apoptotic process], in T-Lymphocytes (PMID 20857426)
- triciribine promotes the reaction [Vincristine results in increased apoptotic process], in T-Lymphocytes (PMID 20857426)
- triciribine results in increased apoptotic process, in T-Lymphocytes (PMID 20857426)
- Vincristine promotes the reaction [triciribine results in increased apoptotic process], in T-Lymphocytes (PMID 20857426)
- triciribine results in increased autophagy, in T-Lymphocytes (PMID 20857426)
- triciribine results in decreased cell cycle, in T-Lymphocytes (PMID 20857426)
- [triciribine results in increased negative regulation of mitotic cell cycle] which results in decreased mitotic S phase, in Hep G2 Cells (PMID 29117515)
- triciribine results in increased negative regulation of mitotic cell cycle, in Hep G2 Cells (PMID 29117515)
- triciribine inhibits the reaction [INS protein inhibits the reaction [sodium arsenite results in decreased neuron projection morphogenesis]], in Neural Stem Cells, Cell Line, Tumor (PMID 25982963)
- triciribine promotes the reaction [bromopyruvate results in increased positive regulation of apoptotic process], in HL-60 Cells (PMID 24307199)
- triciribine promotes the reaction [Deoxyglucose results in increased positive regulation of apoptotic process], in Cell Line, Tumor (PMID 23041229)
- triciribine inhibits the reaction [HRAS protein affects positive regulation of cell migration], in Breast, Cell Line, Tumor (PMID 23877152)
- triciribine promotes the reaction [bromopyruvate results in increased positive regulation of necrotic cell death], in HL-60 Cells (PMID 24307199)
- triciribine promotes the reaction [[epothilone A co-treated with Metformin] results in increased positive regulation of reactive oxygen species biosynthetic process], in Hep G2 Cells (PMID 29117515)
- triciribine promotes the reaction [[epothilone A co-treated with Metformin] results in increased positive regulation of reactive oxygen species biosynthetic process], in Ovary (PMID 29117515)
- triciribine promotes the reaction [Metformin results in increased positive regulation of reactive oxygen species biosynthetic process], in Hep G2 Cells (PMID 29117515)
- triciribine promotes the reaction [Metformin results in increased positive regulation of reactive oxygen species biosynthetic process], in Ovary, Cell Line, Tumor (PMID 29117515)
- [triciribine affects the susceptibility to [epothilone A co-treated with Metformin]] which affects regulation of mitotic cell cycle, in Ovary, Cell Line, Tumor (PMID 29117515)
- [triciribine affects the susceptibility to [epothilone A co-treated with Metformin]] which affects regulation of mitotic cell cycle, in Hep G2 Cells (PMID 29117515)
- [triciribine affects the susceptibility to epothilone A] which affects regulation of mitotic cell cycle, in Hep G2 Cells (PMID 29117515)
- [triciribine affects the susceptibility to epothilone A] which affects regulation of mitotic cell cycle, in Ovary, Cell Line, Tumor (PMID 29117515)
- [triciribine affects the susceptibility to Metformin] which affects regulation of mitotic cell cycle, in Hep G2 Cells (PMID 29117515)
- [triciribine affects the susceptibility to Metformin] which affects regulation of mitotic cell cycle, in Ovary, Cell Line, Tumor (PMID 29117515)
